DEGS2 (Sphingolipid delta(4)-desaturase/C4-monooxygenase DES2, Q6QHC5), Homo sapiens

Lipid metabolism enzyme curated in SwissLipids (SLP:000000170). Curated reactions: 2.

1. N-octanoylsphinganine + 2 [Fe(II)-cytochrome b5] + 2 H+ + O2 => N-octanoyl-4-hydroxysphinganine + 2 [Fe(III)-cytochrome b5] + H2O (RHEA:43117)
2. 1 Ceramide (d18:0) + 2 H+ + 1 O2 + 2 [ferrocytochrome b5] => 2 [ferricytochrome b5] + 1 H2O + 1 Ceramide (t18:0) (RHEA:46365)